Pathway figure: The pathways leads to cancer due to chronic alcohol intake
Paper: Role of Chronic Alcoholism Causing Cancer in Omnivores and Vegetarians through Epigenetic Modifications. Syed Aaquil Hasan Syed Javid Hasan, et al. Glob Med Genet. 2020 Oct;7(3):80-86. PMC7772008, F6

Caption: Schematic illustration of the pathways leads to cancer due to chronic alcohol intake. Alcohol inhibits various enzymes and folate as described, alters the ratios of SAM/SAH and NADH/NAD + , increases reactive oxygen species (ROS) formation and lipopolysaccharides (LPS), all of these leading to cancer via: (1) DNA hypomethylation. (2) Increased histone acetylation. (3) Upregulation of toll-like receptor 4 (TLR4) pathway. (4) Chromosomal damage. DNMT, DNA methyltransferase; dUMP, deoxyuridine monophosphate; GSH, glutathione; Hcy, homocysteine; 8OHdG, 8-hydroxy-2'-deoxyguanosine; MS, methionine synthase; MAT, methionine adenosyl transferase; NAD + , nicotinamide adenine dinucleotide; NADH, reduced nicotinamide adenine dinucleotide; SAH, S-adenosylhomocysteine; SAM, S-adenosyl-methionine; SIRT1, Sirtuin 1.
